Ortholog: G protein-coupled receptor 162
KEGG ortholog K08440
Symbol: GPR162

Functional classification
- KEGG Orthology (KO) > Brite Hierarchies > Protein families: signaling and cellular processes > G protein-coupled receptors
- G protein-coupled receptors > Rhodopsin family > Others > Orphan GPCRs / unclassified GPCRs

Genes in model organisms
- Homo sapiens (human): GPR162
- Mus musculus (house mouse): Gpr162
- Rattus norvegicus (rat): Gpr162

References
- Caruso V et al. The G protein-coupled receptor GPR162 is widely distributed in the CNS and highly expressed in the hypothalamus and in hedonic feeding areas. Gene 553:1-6 (2014) doi:10.1016/j.gene.2014.09.042
- Gloriam DE et al. Nine new human Rhodopsin family G-protein coupled receptors: identification, sequence characterisation and evolutionary relationship. Biochim Biophys Acta 1722:235-46 (2005) doi:10.1016/j.bbagen.2004.12.001
